Curated chemical-gene interactions, Comparative Toxicogenomics Database
Organism: Mus musculus

The compound results in decreased expression of protein:
- Aox1, Aox3 (PMID 15664268)

Interactions in context:
- the compound inhibits the reaction [Tetrachlorodibenzodioxin results in increased expression of AOX1 protein] (PMID 15664268)
- the compound inhibits the reaction [Tetrachlorodibenzodioxin results in increased expression of AOX3 protein] (PMID 15664268)

Compound: tungstate (MeSH C045951)
